Network: Hormone-like-cytokine to Jak-STAT signaling pathway
KEGG network element N01555, Homo sapiens
Type: Reference

Definition:
(EPO,GH,PRL,THPO,CSF3,LEP) -> (EPOR,GHR,PRLR,MPL,CSF3R,LEPR) -> JAK2 -> (STAT5A,STAT5B,STAT3)

Steps:
1) (EPO,GH,PRL,THPO,CSF3,LEP) ((EPO, (GH1, GH2), PRL, THPO, CSF3, LEP)) activates (EPOR,GHR,PRLR,MPL,CSF3R,LEPR).
2) (EPOR,GHR,PRLR,MPL,CSF3R,LEPR) activates JAK2.
3) JAK2 activates (STAT5A,STAT5B,STAT3).

Genes:
  EPO; erythropoietin (GeneID 2056)
  GH1; growth hormone 1 (GeneID 2688)
  GH2; growth hormone 2 (GeneID 2689)
  PRL; prolactin (GeneID 5617)
  THPO; thrombopoietin (GeneID 7066)
  CSF3; colony stimulating factor 3 (GeneID 1440)
  LEP; leptin (GeneID 3952)
  EPOR; erythropoietin receptor (GeneID 2057)
  GHR; growth hormone receptor (GeneID 2690)
  PRLR; prolactin receptor (GeneID 5618)
  MPL; MPL proto-oncogene, thrombopoietin receptor (GeneID 4352)
  CSF3R; colony stimulating factor 3 receptor (GeneID 1441)
  LEPR; leptin receptor (GeneID 3953)
  JAK2; Janus kinase 2 (GeneID 3717)
  STAT5A; signal transducer and activator of transcription 5A (GeneID 6776)
  STAT5B; signal transducer and activator of transcription 5B (GeneID 6777)
  STAT3; signal transducer and activator of transcription 3 (GeneID 6774)

Network maps:
  JAK-STAT signaling (nt06518)

Pathways:
  JAK-STAT signaling pathway (hsa04630)

References:
  Morris R et al. The molecular details of cytokine signaling via the JAK/STAT pathway. Protein Sci 27:1984-2009 (2018) doi:10.1002/pro.3519
  Salas A et al. JAK-STAT pathway targeting for the treatment of inflammatory bowel disease. Nat Rev Gastroenterol Hepatol 17:323-337 (2020) doi:10.1038/s41575-020-0273-0
